2,2'-dihydroxyastaxanthin (cpd35515) in ModelSEED biochemistry

formula C40H52O6, charge 0, mass 628.847; SMILES CC1=C(/C=C/C(C)=C/C=C/C(C)=C/C=C/C=C(C)/C=C/C=C(C)/C=C/C2=C(C)C(=O)[C@@H](O)[C@H](O)C2(C)C)C(C)(C)[C@@H](O)[C@H](O)C1=O; InChIKey YKKUKLUVLWQEBJ-RWLMSABTSA-N

Synonyms: 2,3,2',3'-tetrahydroxy-beta,beta-carotene-4,4'-dione

MetaCyc CPD-17664

Formed in:
- NADH + O2 + H+ + 2-hydroxyastaxanthin => H2O + NAD + 2,2'-dihydroxyastaxanthin (rxn43256)
- 2 NADH + 2 O2 + 2 H+ + 3,3'-dihydroxy-4,4'-diketo-beta,beta-carotene => 2 H2O + 2 NAD + 2,2'-dihydroxyastaxanthin (rxn43694)